Organism: Homo sapiens
Source: PhosphoSitePlus regulatory sites

Modified sites with a known effect (2):
- S80 phosphorylation: LHIRSSMsGLHLVKQ | function: enzymatic activity, inhibited; intracellular localization; protein conformation | process: carcinogenesis, altered; autophagy, induced; apoptosis, induced; cell growth, inhibited; apoptosis, inhibited | PMID 21918180; 28778925; 29899443; 30309849; 34362796; 34418433; 35761398; 36243112
- S1263 phosphorylation: FSDSPPQsPTFPEAG | domain ACC_central | function: molecular association, regulation; enzymatic activity, inhibited; protein conformation; phosphorylation | protein binding: BRCA1 (induced) | PMID 16698035; 19061860; 29899443

Protein: ACACA (acetyl-CoA carboxylase alpha)
Protein type: Carbohydrate Metabolism - propanoate; Carbohydrate Metabolism - pyruvate; EC 6.3.4.14; EC 6.4.1.2; Ligase; Lipid Metabolism - fatty acid biosynthesis
UniProt: Q13085
